Organism: Thermus thermophilus (strain ATCC BAA-163 / DSM 7039 / HB27)

Sub-pathway: L-alpha-aminoadipate from 2-oxoglutarate
Step 1 of 5: Homocitrate synthase, gene lys20 (TT_C1550), UniProt O87198, EC 2.3.3.14
  acetyl-CoA + 2-oxoglutarate + H2O => (2R)-homocitrate + CoA + H(+) [RHEA:12929] PMID:19996101
  oxaloacetate + acetyl-CoA + H2O = citrate + CoA + H(+) [RHEA:16845] PMID:12095615
  Cofactors: Mg(2+), Mn(2+)
  Regulation: Is highly and competitively inhibited by lysine that binds to the active site and competes with 2-oxoglutarate (PubMed:12095615, PubMed:19996101). Is also slightly inhibited by arginine and 2-aminoethylcysteine (PubMed:12095615).
  Location: Cytoplasm
  Evidence for the pathway: experimental (PMID:9868782, PMID:19996101)
Step 3 of 5: Homoaconitase large subunit, gene hacA (TT_C1547), UniProt Q9ZNE0, EC 4.2.1.36
  (2R,3S)-homoisocitrate = cis-homoaconitate + H2O [RHEA:15485] PMID:16524361
  Cofactors: [4Fe-4S] cluster
  Regulation: Is not inhibited by lysine.
  Evidence for the pathway: experimental (PMID:10613839)
Step 3 of 5: Homoaconitase small subunit, gene hacB (TT_C1546), UniProt Q9ZND9, EC 4.2.1.36
  (2R,3S)-homoisocitrate = cis-homoaconitate + H2O [RHEA:15485] PMID:16524361
  Regulation: Is not inhibited by lysine.
  Evidence for the pathway: experimental (PMID:10613839)
Step 4 of 5: Isocitrate/homoisocitrate dehydrogenase, gene hicd (TT_C1012), UniProt Q72IW9, EC 1.1.1.286
  (2R,3S)-homoisocitrate + NAD(+) => 2-oxoadipate + CO2 + NADH [RHEA:11900] PMID:12427751, PMID:16166541, PMID:20735360, PMID:27601325
  D-threo-isocitrate + NAD(+) => 2-oxoglutarate + CO2 + NADH [RHEA:23632] PMID:12427751, PMID:27601325
  Cofactors: Mg(2+)
  Evidence for the pathway: experimental (PMID:12427751)
Step 5 of 5: 2-aminoadipate transaminase, gene lysN (TT_C0043), UniProt Q72LL6, EC 2.6.1.39
  L-2-aminoadipate + 2-oxoglutarate = 2-oxoadipate + L-glutamate [RHEA:12601] PMID:15256574
  Cofactors: pyridoxal 5'-phosphate
  Function: Catalyzes the transfer of an amino group between 2-oxoadipate (2-OA) and glutamate (Glu) to yield alpha-aminodipate (AAA). It can also transaminate glutamate, leucine, and aromatic amino acids. It also contributes in the biosynthesis of other amino acids such as leucine.

Sub-pathway: L-lysine from L-alpha-aminoadipate (Thermus route)
Step 2 of 5: [LysW]-aminoadipate kinase, gene lysZ (TT_C1541), UniProt O50147, EC 2.7.2.17
  [amino-group carrier protein]-C-terminal-N-(1,4-dicarboxybutan-1-yl)-L-glutamine + ATP = [amino-group carrier protein]-C-terminal-N-(1-carboxy-5-phosphooxy-5-oxopentan-1-yl)-L-glutamine + ADP [RHEA:41944] PMID:25392000
  Location: Cytoplasm
  Function: Catalyzes the phosphorylation of LysW-gamma-alpha-aminoadipate. Does not phosphorylate N-acetyl-glutamate.
  Evidence for the pathway: experimental (PMID:10613839, PMID:19620981, PMID:25392000)
Step 3 of 5: [LysW]-L-2-aminoadipate 6-phosphate reductase, gene lysY (TT_C1542), UniProt O50146, EC 1.2.1.103
  [amino-group carrier protein]-C-terminal-N-(1-carboxy-5-oxopentan-1-yl)-L-glutamine + phosphate + NADP(+) = [amino-group carrier protein]-C-terminal-N-(1-carboxy-5-phosphooxy-5-oxopentan-1-yl)-L-glutamine + NADPH + H(+) [RHEA:41948] PMID:26966182, PMID:19620981
  Location: Cytoplasm
  Evidence for the pathway: experimental (PMID:19620981)
Step 4 of 5: [LysW]-aminoadipate semialdehyde transaminase, gene lysJ (TT_C1393), UniProt Q93R93, EC 2.6.1.118
  [amino-group carrier protein]-C-terminal-gamma-(L-lysyl)-L-glutamate + 2-oxoglutarate = [amino-group carrier protein]-C-terminal-N-(1-carboxy-5-oxopentan-1-yl)-L-glutamine + L-glutamate [RHEA:41952] PMID:19620981
  Cofactors: pyridoxal 5'-phosphate
  Location: Cytoplasm
  Function: Catalyzes the transfer of the amino group of L-glutamate to [LysW]-aminoadipate 6-semialdehyde, generating [LysW]-gamma-L-lysine (Probable). In vitro, can use N(2)-acetyl-L-ornithine and N(2)-acetyl-L-lysine (PubMed:11489859).
  Evidence for the pathway: experimental (PMID:11489859, PMID:19620981)
Step 5 of 5: [LysW]-lysine hydrolase, gene lysK (TT_C1396), UniProt Q8VUS5, EC 3.5.1.130
  [amino-group carrier protein]-C-terminal-gamma-(L-lysyl)-L-glutamate + H2O = [amino-group carrier protein]-C-terminal-L-glutamate + L-lysine [RHEA:48684] PMID:19620981
  Cofactors: Zn(2+), Co(2+)
  Location: Cytoplasm
  Function: Catalyzes the release of L-lysine from [LysW]-gamma-L-lysine (Probable). In vitro, can deacetylate both N(2)-acetyl-L-lysine and N(2)-acetyl-L-ornithine (PubMed:11852094).
  Evidence for the pathway: experimental (PMID:11852094, PMID:19620981)

Pathway: L-lysine biosynthesis via AAA pathway (amino-acid biosynthesis) in Thermus thermophilus (strain ATCC BAA-163 / DSM 7039 / HB27).
